A KEGG ortholog group

The ortholog described above: metallophosphoesterase SbcF
KEGG ortholog K29284
Symbol: sbcF
